Fructose and mannose metabolism in Geobacillus icigianus
Subsystem of Kulyashov2020 - Genome-Scale Metabolic Model for Geobacillus icigianus (BioModels BIOMD0000001091), a genome-scale metabolic model of Geobacillus icigianus. It holds 9 reactions and 15 genes.
The model assigns no subsystems; reactions are grouped by the KEGG pathway of their KEGG reaction, so a group may be only a fragment of its pathway.

1. ATP:6-deoxy-L-galactose 1-phosphotransferase (R03161), EC 2.7.1.52
   ATP + L-Fucose <-> ADP + L-Fucose 1-phosphate + H+  (cytosol)
   Genes: EP10_10970
   Rhea 13242, 13244; KEGG R03161; MetaNetX MNXR138352, MNXR140060

2. ATP:D-fructose 1-phosphotransferase (R00866), EC 2.7.1.3
   ATP + D-Fructose <-> ADP + D-fructose-1-phosphate + H+  (cytosol)
   Genes: KFX31544.1
   Rhea 18148; KEGG R00866; MetaNetX MNXR138536

3. ATP:D-fructose-1-phosphate 6-phosphotransferase (FRUK), EC 2.7.1.56
   ATP + D-fructose-1-phosphate <-> ADP + D-fructose-1,6-bisphosphate + H+  (cytosol)
   Genes: EP10_10970 or (KFX33021.1 and EP10_10460)
   Rhea 14214, 14216; KEGG R02071; MetaNetX MNXR99652, MNXR139082

4. D-Fructose 1-phosphate D-glyceraldehyde-3-phosphate-lyase (FBA2), EC 4.1.2.13
   D-fructose-1-phosphate <-> Glycerone-phosphate + D-Glyceraldehyde  (cytosol)
   Genes: EP10_13815
   Rhea 30852, 30854; KEGG R02568; MetaNetX MNXR140842, MNXR99460

5. D-glyceraldehyde-3-phosphate aldose-ketose-isomerase (TPI), EC 5.3.1.1
   Glyceraldehyde3-phosphate <-> Glycerone-phosphate  (cytosol)
   Genes: EP10_12950 and KFX32302.1
   Rhea 18588; KEGG R01015; MetaNetX MNXR104918

6. ATP:D-glyceraldehyde 3-phosphotransferase (R01059), EC 2.7.1.28
   ATP + D-Glyceraldehyde <-> ADP + Glyceraldehyde3-phosphate + H+  (cytosol)
   Genes: KFX36615.1 and EP10_01075
   Rhea 13942, 13944; KEGG R01059; MetaNetX MNXR104940

7. D-mannose 6-phosphate 1,6-phosphomutase (SEC53), EC 5.4.2.8
   D-mannose-6-phosphate <-> D-Mannose1-phosphate  (cytosol)
   Genes: KFX36176.1 and EP10_01870 and EP10_01855
   Rhea 11143; KEGG R01818; MetaNetX MNXR101729, MNXR138640

8. GTP:alpha-D-mannose-1-phosphate guanylyltransferase (PSA1), EC 2.7.7.13
   GTP + D-Mannose1-phosphate <-> GDP-mannose + PPi  (cytosol)
   Genes: (KFX36173.1 and EP10_01855 and KFX31281.1) or (KFX36173.1 and EP10_01855 and KFX31281.1)
   Rhea 15232; KEGG R00885; MetaNetX MNXR138572, MNXR101375

9. GDP:D-mannose-1-phosphate guanylyltransferase (MAN1PT2_r), EC 2.7.7.22
   GDP + D-Mannose1-phosphate <-> GDP-mannose + Phosphate  (cytosol)
   Genes: EP10_16390 or EP10_16390
   Rhea 12908; KEGG R00883; MetaNetX MNXR101376, MNXR138573

Genes: KFX36173.1, EP10_01855, KFX31281.1, KFX36615.1, EP10_01075, EP10_10970, KFX33021.1, EP10_10460, EP10_12950, KFX32302.1, KFX31544.1, EP10_13815, EP10_16390, KFX36176.1, EP10_01870